Possible Homo sapiens genes, matched automatically to the figure's text: MSC, RHEB, CD4, MTOR, STAT3

Caption: Mesenchymal stem cell (MSC) protects kidney injury via mTOR-mediated Th17-to-Treg polarization. (A) MSC inhibits mTOR signaling during CD4+ T cell differentiation via IDO and TGF-β secretions as well as other mechanisms, which restrains Th17 differentiation, but promotes Treg generation. Consequently, MSC-mediated Th17-to-Treg polarization alleviates kidney injury. (B) TGF-β phosphorylates Smad3, which inhibits PI3K/Akt/mTOR pathway. TGF-β also inhibits S6-mediated mTOR signaling. Moreover, TGF-β promotes microRNA expression, which can inhibit Akt/mTOR pathway. IDO can deplete tryptophan (Try), which results in mTOR inhibition mediated by the Rag and following Rheb. Additionally, MSC-mediated low ATP concentration increases kinase B1, subsequently phosphorylates AMPK, ultimately inhibits mTOR signaling. However, mTOR signaling can inhibit microRNA-155 and SOCS3 expression, but promote HIF-1α generation. Briefly, microRNA-155 inhibits SOCS1 expression, which can restrain STAT5 phosphorylation. The phosphorylation of STAT5 not only restrains STAT3 phosphorylation, but also upregulates Foxp3 expression, which promotes Treg differentiation. SOCS3 can promote STAT5 phosphorylation, but inhibit STAT3-mediated HIF-1α and RORγt expression, which ultimately reduces Th17 differentiation. Moreover, STAT3 possesses the ability to inhibit Foxp3 expression. HIF-1α can promote RORγt expression and increase histone acetylation (His) with RORγt collaboration, which possesses the ability to induce Th17 differentiation. Meanwhile, HIF-1α inhibition can promote Treg but not Th17 differentiation by mediating glycolysis (Gly) switching into the oxidative phosphorylation (Oxi).
Paper: Mesenchymal Stem Cell Protects Injured Renal Tubular Epithelial Cells by Regulating mTOR-Mediated Th17/Treg Axis. Yongsheng Luo, et al. Front Immunol. 2021;12:684197. PMC8194268, F1
Pathway figure: Mesenchymal Stem Cell Protects Injured Renal Tubular Epithelial Cells by Regulating mTOR-Mediated Th17/Treg Axis
